# Octotiamine (JAN/INN)
KEGG drug D01184
Also called: Neuvita (TN); Puroffit (TN)

Properties
Formula: C23H36N4O5S3
Exact mass: 544.1848
Mol weight: 544.76

Efficacy
Supplement (vitamin B1)

Classification
Classification of Japanese OTC drugs > Nourishing tonics and health supplements > 35 Vitamin B1 based drugs
Classification of Japanese OTC drugs > Nourishing tonics and health supplements > 42 Vitamin B1B6B12 based drugs
Risk category of Japanese OTC drugs > Third-class OTC drugs > Inorganic and organic chemicals > Octotiamine

Comment
Vitamin B1 derivative
Product (mixture): D04917<JP>

Cross-references
CAS: 137-86-0
PubChem: 7848247
ChEBI: 31930
LigandBox: D01184
J-GLOBAL: J2.531C
